The structures of congocidine, a previously known representative pyrrolamide (left) and manlipyrrolamides (right)
Orthogonal Biosynthesis
of Pyrrolamides through Dehydration
by a Pathway-Specific Glycoside Hydrolase-Like Enzyme in Gram-Positive
Bacteria. Daichi Kanki, et al. J Am Chem Soc. 2026 Feb 27;148(9). PMC12983305, F1

(a) The structures of congocidine, a previously known representative pyrrolamide (left) and manlipyrrolamides (right). The pyrrole-2-carboxamide units are colored red. The terminal cationic moieties in congocidine are colored blue. The terminal hydrophobic moieties in manlipyrrolamides are colored beige. The characteristic features of known pyrrolamides can be seen in the structure of congocidine: iterative pyrrole-2-carboxamide units that interact with DNA nucleotide bases, and terminal cationic groups that engage in ionic interactions with the phosphate backbone of DNA. (b) Previously reported pyrrole formation pathways from amino acids for tetrapyrrole and coumermycin A1 (upper two) and a non-amino acid precursor for prodigiosin (bottom). The first pyrrole moieties formed along each pathway are highlighted in red. Final products are shown in bold. CloN5 and CouN5 are acyl carrier proteins. (c) The outline of a previously proposed putative biosynthetic pathway for the synthesis of 4-acetamidopyrrole-2-carboxylate (10) in Streptomyces sp
